MNXR203182: reaction in the MetaNetX namespace

Reaction: tRNA(Arg) + tRNA(Pro) + cyclo(L-arginyl-L-prolyl) = L-Prolyl-tRNA(Pro) + L-Arginyl-tRNA(Arg)
Not balanced or not checked.

The same reaction in each source database:
- Rhea 80423: L-prolyl-tRNA(Pro) + L-arginyl-tRNA(Arg) = cyclo(L-arginyl-L-prolyl) + tRNA(Pro) + tRNA(Arg) + 2 H(+)
